Reaction: (1,4-beta-D-Mannuronate)n <-> (1,4-beta-D-Mannuronate)n-1 + D-Mannuronate (SABIO-RK)

Stenotrophomonas maltophilia: enzyme (EC 4.2.2.26).
  - (1,4-beta-D-Mannuronate)n => (1,4-beta-D-Mannuronate)n-1 + D-Mannuronate; rate law Michaelis-Menten; recombinant; pH 8.5, 25 °C; concentration((1,4-beta-D-Mannuronate)n) 0.0078 to 4 mg/ml, kcat 62.2 s^-1, Km((1,4-beta-D-Mannuronate)n) 0.00041 M, kcat/Km((1,4-beta-D-Mannuronate)n) 1.518e+05 M^-1 s^-1, concentration(unknown compound) 0.01 mg/ml